# T-box(Trp) regulon

Organism: Clostridium cellulolyticum H10
Source: RegPrecise 3
Regulator type: RNA regulatory element
Size: 7 genes in 1 operons
Method: comparative genomics reconstruction; positions are relative to the first gene's start codon

Regulated operons:
- trpE-trpG-trpD-trpC-trpF-trpB-trpA. Element: TTAAACCGTTGATGT... at -334 (score 82). Genes: trpE (Ccel_3213): Anthranilate synthase, aminase component (EC 4.1.3.27) # TrpAa; trpG (Ccel_3214): Anthranilate synthase, amidotransferase component (EC 4.1.3.27) @ Para-aminobenzoate synthase, amidotransferase component (EC 2.6.1.85) # TrpAb@PabAb; trpD (Ccel_3215): Anthranilate phosphoribosyltransferase (EC 2.4.2.18); trpC (Ccel_3216): Indole-3-glycerol phosphate synthase (EC 4.1.1.48); trpF (Ccel_3217): Phosphoribosylanthranilate isomerase (EC 5.3.1.24); trpB (Ccel_3218): Tryptophan synthase beta chain (EC 4.2.1.20); trpA (Ccel_3219): Tryptophan synthase alpha chain (EC 4.2.1.20).

Biological process: Amino acid metabolism
Effector: Trp-tRNA
Regulator family: RF00230
Regulog: T-box(Trp) - Clostridiaceae
